protein ImuA
KEGG ortholog K14160
Symbol: imuA

Functional classification
KEGG Orthology (KO) > Brite Hierarchies > Protein families: genetic information processing > DNA repair and recombination proteins
DNA repair and recombination proteins > Prokaryotic type > TLS (translesion DNA synthesis) factors > Other SOS response factors

Genes in model organisms
Pseudomonas aeruginosa PAO1: PA0671

Cross-references
COG: COG4544

References
Galhardo RS et al. An SOS-regulated operon involved in damage-inducible mutagenesis in Caulobacter crescentus. Nucleic Acids Res 33:2603-14 (2005) doi:10.1093/nar/gki551
